Felodipine
Homo sapiens, Comparative Toxicogenomics Database, MeSH D015736

Felodipine results in decreased activity of protein:
- CYP1A1, CYP1B1 (PMID 33814510)
- ABCB11 (PMID 24014644)
- CYP2C8 (PMID 15601807)
- CYP2C9 (PMID 27732883)
- CYP2J2 (PMID 30965050)

Felodipine results in increased activity of protein:
- AR, ESR1, NR1H4, PPARD (PMID 25257666)
- AHR, NR1I2 (PMID 27732883)

Felodipine results in increased expression of mRNA:
- CYP1A1, CYP1A2, CYP2A6, CYP2B6, CYP3A4 (PMID 27732883)

Felodipine results in increased expression of protein:
- CYP2A6, CYP2B6 (PMID 27732883)

Felodipine binds to protein:
- AURKA (PMID 26808391)

Felodipine affects the expression of protein:
- NPPA (PMID 9264493)

Interactions in context:
- Felodipine inhibits the reaction [ABCB11 protein results in increased transport of Taurocholic Acid] (PMID 24014644)
- Felodipine inhibits the reaction [CYP2C8 protein results in increased metabolism of Amodiaquine] (PMID 28119166)
- NADP promotes the reaction [Felodipine results in decreased activity of CYP2J2 protein] (PMID 30965050)
- CYP3A4 protein results in increased metabolism of Felodipine (PMID 23876819)
- deoxyelephantopin inhibits the reaction [CYP3A4 protein results in increased metabolism of Felodipine] (PMID 23876819)
- Felodipine results in increased expression of and results in decreased activity of CYP3A4 protein (PMID 27732883)
- Ketoconazole inhibits the reaction [CYP3A4 protein results in increased metabolism of Felodipine] (PMID 23876819)
- Felodipine inhibits the reaction [Chenodeoxycholic Acid promotes the reaction [NCOA2 protein modified form binds to NR1H4 protein]] (PMID 27773686)
- Felodipine inhibits the reaction [Chenodeoxycholic Acid results in increased activity of NR1H4 protein] (PMID 25257666)

Effects on cell and tissue processes:
- Felodipine affects blood vessel diameter maintenance, in Lung (PMID 4076363)
- Felodipine results in increased glomerular filtration, in Kidney (PMID 8743522)
- Felodipine results in increased negative regulation of cell population proliferation, in Hep G2 Cells (PMID 32522578)
- Felodipine results in increased positive regulation of urine volume, in Kidney (PMID 7681510)
- Felodipine results in increased positive regulation of urine volume, in Urine (PMID 2856695)
- Felodipine affects regulation of blood pressure, in Cardiovascular System (PMID 16331116)
- [Felodipine co-treated with Adrenergic beta-Antagonists] results in decreased regulation of blood pressure, in Cardiovascular System (PMID 2459541)
- Felodipine inhibits the reaction [Cyclosporine results in increased regulation of blood pressure], in Cardiovascular System (PMID 8743522)
- Felodipine results in decreased regulation of blood pressure, in Cardiovascular System (PMID 12556654, 1684748, 1763537)
- Felodipine results in decreased regulation of blood pressure, in Blood Vessels (PMID 3789464)
- Felodipine results in increased regulation of blood pressure, in Cardiovascular System (PMID 17341540)
- Felodipine affects regulation of heart rate, in Heart (PMID 1965983, 2444797)
- Felodipine results in increased regulation of heart rate, in Heart (PMID 16331116, 2856695, 6613867)
- Felodipine affects regulation of lung blood pressure, in Cardiovascular System, Lung (PMID 4076363)
- Felodipine results in increased renal sodium excretion, in Kidney (PMID 7681510)
- Felodipine results in increased renal sodium excretion, in Urine (PMID 2856695)
- Felodipine results in increased vasodilation, in Kidney (PMID 7681510)
- Felodipine results in increased vasodilation, in Brachial Artery (PMID 8213511)
